TPM3
Type: protein
Organism: Homo sapiens
Identifier: P06753
Protein name: Tropomyosin alpha-3 chain

Curated causal relations that act on it:
TMOD1 (Tropomodulin-1) down-regulates the activity of TPM3 by binding.
  Evidence (PMID 8002995; Homo sapiens): Tropomodulin is a 40.6-kDa protein that binds to one end of the rod-like tropomyosin and inhibits its cooperativity and binding to actin. [.] we demonstrate that it is the N-terminus of tropomyosin that interacts with tropomodulin. Among several tropomyosin isoforms tested, hTM5 encoded by the human gamma-tropomyosin gene has the highest affinity toward human erythrocyte tropomodulin.